Pathway figure: Frequently altered cancer pathways for TP53 using gene set enrichment analysis pathway enrichment in hepatocellular carcinoma
Paper: Prognostic Value of TP53 Mutation for Transcatheter Arterial Chemoembolization Failure/Refractoriness in HBV-Related Advanced Hepatocellular Carcinoma. Miao Xue, et al. Cancer Res Treat. 2020 Jul;52(3):925-937. PMC7373860, F5
Candidate Homo sapiens genes, from OCR of the figure and alias matching: FAS, TP53, MAP2K6, RASGRF2, CSF2RB, HSPA1B, FLNA, BAD, CDK6, CDK4, RBL2, E2F4, CDKN2A, CCND1, CDKN2B, CDK2, E2F2, RB1, CDKN1B, CCNE1, ATR, BAX, BCL2L14

Caption: Frequently altered cancer pathways for TP53 using gene set enrichment analysis pathway enrichment in hepatocellular carcinoma. Core pathway analysis identified frequent genomic alterations in multiple cancer pathways including mitogen-activated protein kinase and apoptosis. MAPK, mitogen-activated protein kinase.
